Organism: Homo sapiens
Source: HTRIdb
Content: experimentally verified transcription factor binding to human genes, grouped by technique and paper

Chromatin Immunoprecipitation, PMID 19361279 (1):
- BIRC5 (baculoviral IAP repeat containing 5)

Chromatin Immunoprecipitation, PMID 19551868 (1):
GPA33

Electrophoretic Mobility Shift Assay, PMID 10908361 (1):
CCND1

Electrophoretic Mobility Shift Assay, PMID 21652709 (1):
CDKN1A

Transcription factor: KLF4 (KLF transcription factor 4)
